TASP1 (taspase, threonine aspartase, 1)
Signalling relations curated in SPIKE. Organism: Homo sapiens.

- Upstream: HNF4A regulates (effect not stated) TASP1 by transcription regulation [Niehof 2008, PMID 18395097]